Organism: Streptococcus pyogenes serotype M3 (strain SSI-1)

Sub-pathway: D-galactose 6-phosphate and beta-D-glucose from lactose 6-phosphate
Step 1 of 1: 6-phospho-beta-galactosidase, gene lacG (SPs1651), UniProt P0DB41, EC 3.2.1.85
  a 6-phospho-beta-D-galactoside + H2O = D-galactose 6-phosphate + an alcohol [RHEA:24568]
  Evidence for the pathway: by sequence model

Pathway: lactose degradation (carbohydrate metabolism) in Streptococcus pyogenes serotype M3 (strain SSI-1).
